Wnt canonical (Beta-catenin-dependent) pathway
Transcriptional Regulation of Wnt/β-Catenin Pathway in Colorectal Cancer. Jia Bian, et al. Cells. 2020 Sep;9(9):2125. PMC7564852, F1

Overview of the Wnt canonical (β-catenin-dependent) pathway. (A) In the absence of a Wnt signal, cytoplasmic β-catenin is degraded by the destruction complex. RNF43/ZNRF3 targets FZD to antagonise Wnt signalling. The accumulative result is a transcriptional “off” state. (B) Wnt binding causes dimerisation of FZD and LRP5/6. The receptor complex recruits the destruction complex to the cell membrane, and DVL assists the interactions between LRP5/6 and AXIN. Cytoplasmic β-catenin, thus, can be relieved from proteasome-dependent degradation. Stable β-catenin accumulates in the cytoplasm, followed by nuclear transport. There, β-catenin displaces repressive complexes and forms active complexes through associations with transcription factors and recruitment of coactivators and chromatin remodelers to upregulate Wnt responsive targets. RNF43/ZNRF3′s inhibition on the Wnt pathway can be counteracted by binding of RSPO to LGR5.

Possible Homo sapiens genes, matched automatically to the figure's text: LRP6, LRP5, APC, CTNNB1, ZNRF3, RNF43, LGR5, TF
Possible Mus musculus genes, matched automatically to the figure's text: Lrp6, Lrp5, Apc, Ctnnb1, Znrf3, Rnf43, Lgr5
